# Undecaprenyl-diphosphatase (uppP, b3057, UniProt P60932); also called Bacitracin resistance protein, Undecaprenyl pyrophosphate phosphatase

Organism: Escherichia coli K-12 MG1655
EC: 3.6.1.27
Location: Cell inner membrane; Multi-pass membrane protein
General function: Involved in undecaprenyl-diphosphatase activity
Specific function: Catalyzes the dephosphorylation of undecaprenyl diphosphate (UPP). Confers resistance to bacitracin

## Reactions
di-trans,poly-cis-Undecaprenyl diphosphate + Water + Undecaprenyl diphosphate <=> Di-trans,poly-cis-undecaprenyl phosphate + Phosphate

## Metabolites
Di-trans,poly-cis-undecaprenyl phosphate; Hydrogen ion; Inorganic phosphate; Phosphate; Undecaprenyl diphosphate; Undecaprenyl phosphate; Water

## Gene Ontology
Component: cell part; membrane
Function: catalytic activity; hydrolase activity; hydrolase activity, acting on acid anhydrides; hydrolase activity, acting on acid anhydrides, in phosphorus-containing anhydrides; pyrophosphatase activity; undecaprenyl-diphosphatase activity
Process: cellular metabolic process; dephosphorylation; metabolic process; phosphate metabolic process; phosphorus metabolic process

## References
PMID 9278503, PMID 8389741, PMID 3009457, PMID 15919996, PMID 15138271, PMID 15778224, PMID 16738553